scavenger receptor cysteine rich
Organism: Homo sapiens
Source: OmniPath, functional category of intercellular communication
Parent category: ligand

Members (1):
- CD5L